Pathway figure: Identification of environmental chemicals that activate p53 signaling after in vitro metabolic activation
Paper: Identification of environmental chemicals that activate p53 signaling after in vitro metabolic activation. Masato Ooka, et al. Arch Toxicol. 2022;96(7):1975-1987. PMC9151520, F1

Caption: Structure–Activity Relationship (SAR) of compounds that induce the p53 signaling pathway. All compounds with associated structures present in the library were clustered, based on structural similarity using the Self-Organizing Map (SOM) algorithm (Kohonen ). Then, each cluster was evaluated for enrichment with active agonists (compared to the library average) using the Fisher’s exact test. In the heatmaps, each hexagon represents a cluster of structurally similar compounds. Clusters are colored by the significance of enrichment (negative log p value) such that more significantly enriched clusters are colored closer to a maroon color and the other clusters are colored with different shades as indicated in the color bar. A light gray color shade represents that the degree of enrichment of the cluster is close to the library average
